L-lysine biosynthesis via DAP pathway in Burkholderia multivorans (strain ATCC 17616 / 249)

Class: Amino-acid biosynthesis

Sub-pathway: (S)-tetrahydrodipicolinate from L-aspartate
Step 4 of 4: 4-hydroxy-tetrahydrodipicolinate reductase, gene dapB (Bmul_2735), UniProt A9AHB2, EC 1.17.1.8
  (S)-2,3,4,5-tetrahydrodipicolinate + NAD(+) + H2O = (2S,4S)-4-hydroxy-2,3,4,5-tetrahydrodipicolinate + NADH + H(+) [RHEA:35323]
  (S)-2,3,4,5-tetrahydrodipicolinate + NADP(+) + H2O = (2S,4S)-4-hydroxy-2,3,4,5-tetrahydrodipicolinate + NADPH + H(+) [RHEA:35331]
  Location: Cytoplasm
  Function: Catalyzes the conversion of 4-hydroxy-tetrahydrodipicolinate (HTPA) to tetrahydrodipicolinate.
  Evidence for the pathway: by sequence model

Sub-pathway: LL-2,6-diaminopimelate from (S)-tetrahydrodipicolinate (succinylase route)
Step 1 of 3: 2,3,4,5-tetrahydropyridine-2,6-dicarboxylate N-succinyltransferase, gene dapD (Bmul_1247), UniProt A9AHT0, EC 2.3.1.117
  (S)-2,3,4,5-tetrahydrodipicolinate + succinyl-CoA + H2O = (S)-2-succinylamino-6-oxoheptanedioate + CoA [RHEA:17325]
  Location: Cytoplasm
  Evidence for the pathway: by sequence model
Step 3 of 3: Succinyl-diaminopimelate desuccinylase, gene dapE (Bmul_1245), UniProt A9AHS8, EC 3.5.1.18
  N-succinyl-(2S,6S)-2,6-diaminopimelate + H2O = (2S,6S)-2,6-diaminopimelate + succinate [RHEA:22608]
  Cofactors: Zn(2+), Co(2+)
  Evidence for the pathway: by sequence model
